starch degradation II (MetaCyc pathway; reactions matched in BKMS-react)

1. starch + ATP + H2O = 6-phosphogluco-amylopectin + AMP + phosphate
   enzyme: alpha-glucan, water dikinase (EC 2.7.9.4) [Arabidopsis thaliana GWD1, GWD2]
   note: natural substrates, polymer
   ids: MetaCyc RXN-12203
2. glucan + maltotriose = glucan + D-glucopyranose
   enzyme: 4-alpha-glucanotransferase (EC 2.4.1.25) [Homo sapiens AGL; Saccharomyces cerevisiae S288C GDB1; Escherichia coli K-12 malQ; Arabidopsis thaliana DPE1, DPE2]
   note: Two additional glucose residues (or one maltose) is added to the glucan substrate to create the glucan product.; natural substrates, polymer
   ids: MetaCyc RXN-12391
3. 6-phosphogluco-amylopectin + ATP + H2O = 6-phosphogluco-3-phosphogluco-amylopectin + AMP + phosphate
   enzyme: phosphoglucan, water dikinase (EC 2.7.9.5) [Arabidopsis thaliana GWD3]
   note: natural substrates, polymer
   ids: MetaCyc RXN-12204
4. 6-phosphogluco-amylopectin + H2O = exposed unphosphorylated, unbranched malto-oligosaccharide tail on amylopectin + phosphate
   enzyme:  (EC 3.1.3)
   note: natural substrates, generic, polymer, protein
   ids: MetaCyc RXN-12276
5. 6-phosphogluco-3-phosphogluco-amylopectin + H2O = exposed unphosphorylated, unbranched malto-oligosaccharide tail on amylopectin + phosphate
   enzyme:  (EC 3.1.3)
   note: natural substrates, generic, polymer, protein
   ids: MetaCyc RXN-12277
6. exposed unphosphorylated, unbranched malto-oligosaccharide tail on amylopectin + H2O = amylopectin + maltose
   enzyme: beta-amylase (EC 3.2.1.2) [Arabidopsis thaliana BAM1, BAM2, BAM3, BAM5, BAM6, BAM7, BAM8]
   note: natural substrates, generic, polymer, protein
   ids: MetaCyc RXN-12278
7. exposed unphosphorylated, unbranched malto-oligosaccharide tail on amylopectin + H2O = maltose + exposed unphosphorylated, (alpha-1,6)-branched malto-oligosaccharide tail on amylopectin
   enzyme: beta-amylase (EC 3.2.1.2) [Arabidopsis thaliana BAM1, BAM2, BAM3, BAM5, BAM6, BAM7, BAM8]
   note: natural substrates, generic, polymer, protein
   ids: MetaCyc RXN-12279
8. exposed unphosphorylated, (alpha-1,6)-branched malto-oligosaccharide tail on amylopectin + H2O = amylopectin + linear malto-oligosaccharide
   enzyme: isoamylase (EC 3.2.1.68) [Arabidopsis thaliana ISA1, ISA3]
   note: natural substrates, generic, polymer, protein
   ids: MetaCyc RXN-12280
9. linear malto-oligosaccharide + H2O = linear malto-oligosaccharide + maltose
   enzyme: beta-amylase (EC 3.2.1.2) [Arabidopsis thaliana BAM1, BAM2, BAM3, BAM5, BAM6, BAM7, BAM8]
   note: natural substrates, generic, polymer
   ids: MetaCyc RXN-12384
Gene names in square brackets are Swiss-Prot proteins with that EC number.